Pathway figure: Two bacterial biosynthetic pathways to branched Alpha-glucan (glycogen)
Paper: Structure of the Mycobacterium smegmatis α-maltose-1-phosphate synthase GlgM. Karl Syson, et al. Acta Crystallogr F Struct Biol Commun. 2020 Apr 1;76(Pt 4):175-181. PMC7137382, F1

Caption: The two bacterial biosynthetic pathways to branched α-glucan (glycogen). (a) The well known GlgA-dependent pathway uses ADP-glucose (ADPG) as the building block for the polymerase (for example in E. coli). (b) The configuration of the pathway in M. tuberculosis, which lacks GlgA. The recently discovered GlgE pathway uses α-maltose-1-phosphate (M1P) as the building block for the polymerase. One route to this building block is via GlgM (GT4), a homologue of GlgA (GT5). G6P, glucose-6-phosphate; G1P, glucose-1-phosphate; UDPG, UDP-glucose; T6P, trehalose-6-phosphate. The figure is adapted from Koliwer-Brandl et al. (2016).
